Reaction: (R)-linalool + [Reduced NADPH---hemoprotein reductase] + O2 = (6E)-8-hydroxylinalool + [Oxidized NADPH---hemoprotein reductase] + H2O
Not balanced or not checked.
Compounds:
- (R)-linalool (MNXM1106989; chebi:28), C10H18O, charge 0, SMILES C=C[C@](C)(O)CCC=C(C)C
- [Reduced NADPH---hemoprotein reductase] (MNXM728239; keggC:C03024)
- O2 (MNXM735438; chebi:15379), O2, charge 0, SMILES O=O
- (6E)-8-hydroxylinalool (MNXM1963; chebi:15662), C10H18O2, charge 0, SMILES C=CC(C)(O)CC/C=C(\C)CO
- [Oxidized NADPH---hemoprotein reductase] (MNXM729103; keggC:C03161)
- H2O (WATER; mnx:WATER), H2O, charge 0, SMILES [H]O[H]

The same reaction in each source database:
- KEGG: (-)-Linalool + [Reduced NADPH---hemoprotein reductase] + Oxygen <=> (6E)-8-Hydroxylinalool + [Oxidized NADPH---hemoprotein reductase] + H2O

Names: (-)-linalool,[reduced NADPH---hemoprotein reductase]:oxygen oxidoreductase (8-hydroxylating); linalool 8-monooxygenase
EC numbers: 1.14.14.84 (linalool 8-monooxygenase)
Source identifiers: KEGG R09923
MetaNetX MNXR113320
